Curated chemical-gene interactions, Comparative Toxicogenomics Database
Organism: Rattus norvegicus

The compound results in decreased activity of protein:
- Hmox1 (PMID 15036356)
- Hmox2 (PMID 21448202)

The compound results in increased expression of protein:
- Edn1 (PMID 12969895)

The compound results in decreased expression of protein:
- Hmox1 (PMID 21289054)

Interactions in context:
- the compound inhibits the reaction [heme arginate inhibits the reaction [Desoxycorticosterone Acetate results in decreased expression of ADIPOQ protein]] (PMID 23089228)
- the compound promotes the reaction [Desoxycorticosterone Acetate results in decreased expression of ADIPOQ protein] (PMID 23089228)
- the compound inhibits the reaction [Tropisetron results in decreased expression of CCL3 protein] (PMID 23285267)
- the compound inhibits the reaction [Resveratrol results in decreased activity of CXCL1 protein] (PMID 20117814)
- the compound inhibits the reaction [Resveratrol results in decreased expression of CXCL1 protein] (PMID 21192278)
- the compound inhibits the reaction [Tropisetron results in decreased expression of CXCL1 protein] (PMID 23285267)
- the compound inhibits the reaction [Resveratrol results in decreased activity of CXCL2 protein] (PMID 20117814)
- the compound inhibits the reaction [Resveratrol results in decreased expression of CXCL2 protein] (PMID 21192278)
- the compound inhibits the reaction [Tropisetron results in decreased expression of CXCL2 protein] (PMID 23285267)
- the compound inhibits the reaction [heme arginate inhibits the reaction [Desoxycorticosterone Acetate results in increased expression of EDN1 protein]] (PMID 23089228)
- the compound promotes the reaction [Desoxycorticosterone Acetate results in increased expression of EDN1 protein] (PMID 23089228)
- Oxygen deficiency promotes the reaction [the compound results in increased expression of EDN1 protein] (PMID 12969895)
- the compound inhibits the reaction [[Streptozocin co-treated with Hemin] results in increased activity of HMOX1 protein] (PMID 19190261)
- [the compound results in decreased activity of HMOX1 protein] inhibits the reaction [Desoxycorticosterone Acetate results in decreased susceptibility to Acetylcholine] (PMID 14693679)
- [the compound results in decreased activity of HMOX1 protein] which results in decreased susceptibility to alpha-Amino-3-hydroxy-5-methyl-4-isoxazolepropionic Acid (PMID 16601261)
- the compound inhibits the reaction [Resveratrol results in decreased activity of ICAM1 protein] (PMID 20117814)
- the compound inhibits the reaction [Resveratrol results in decreased expression of ICAM1 protein] (PMID 21192278)
- the compound inhibits the reaction [Tropisetron results in decreased expression of ICAM1 protein] (PMID 23285267)
- the compound inhibits the reaction [Resveratrol results in decreased activity of IL6 protein] (PMID 20117814)
- the compound inhibits the reaction [Resveratrol results in decreased expression of IL6 protein] (PMID 21192278)
- the compound inhibits the reaction [Tropisetron results in decreased expression of IL6 protein] (PMID 23285267)
- the compound inhibits the reaction [heme arginate inhibits the reaction [Desoxycorticosterone Acetate results in decreased expression of INS1 protein]] (PMID 23089228)
- the compound promotes the reaction [Desoxycorticosterone Acetate results in decreased expression of INS1 protein] (PMID 23089228)
- the compound inhibits the reaction [heme arginate inhibits the reaction [Desoxycorticosterone Acetate results in increased expression of JUN mRNA]] (PMID 23089228)
- the compound promotes the reaction [Desoxycorticosterone Acetate results in increased expression of JUN mRNA] (PMID 23089228)
- the compound inhibits the reaction [heme arginate inhibits the reaction [Desoxycorticosterone Acetate results in increased expression of MAPK9 mRNA]] (PMID 23089228)
- the compound inhibits the reaction [Hemin inhibits the reaction [Streptozocin results in increased expression of MAPK9 mRNA]] (PMID 19190261)
- the compound promotes the reaction [Desoxycorticosterone Acetate results in increased expression of MAPK9 mRNA] (PMID 23089228)
- the compound inhibits the reaction [Resveratrol results in decreased activity of MPO protein] (PMID 20117814, 21192278)
- the compound inhibits the reaction [Tropisetron results in decreased activity of MPO protein] (PMID 23285267)
- the compound inhibits the reaction [heme arginate inhibits the reaction [Desoxycorticosterone Acetate results in increased expression of RELA mRNA]] (PMID 23089228)
- the compound inhibits the reaction [Hemin inhibits the reaction [Streptozocin results in increased expression of RELA mRNA]] (PMID 19190261)
- the compound promotes the reaction [Desoxycorticosterone Acetate results in increased expression of RELA mRNA] (PMID 23089228)
- the compound inhibits the reaction [Hemin inhibits the reaction [Streptozocin results in decreased expression of SLC2A4 protein]] (PMID 19190261)
- the compound inhibits the reaction [Resveratrol results in decreased expression of TNF protein] (PMID 21192278)
- the compound inhibits the reaction [Tropisetron results in decreased expression of TNF protein] (PMID 23285267)

Effects on cell and tissue processes:
- the compound inhibits the reaction [Particulate Matter inhibits the reaction [1,1-diethyl-2-hydroxy-2-nitrosohydrazine results in increased negative regulation of vasoconstriction]], in Lung, Arteries (PMID 26780163)

Compound: chromium mesoporphyrin (MeSH C427471)
